Pathway figure: Zishen Pill alleviates diabetes in Db/db mice via activation of PI3K/AKT pathway in the liver
Paper: Zishen Pill alleviates diabetes in Db/db mice via activation of PI3K/AKT pathway in the liver. You Wu, et al. Chin Med. 2022;17:128. PMC9647929, F7
Possible Mus musculus genes, matched automatically to the figure's text: Foxo1, Gck, Hk

Caption: Mechanisms underlying the anti-diabetic effects of ZSP in db/db mice livers. ZSP increases HK, PFK, GCK and GYS, decreased G6Pase. By upregulating GFs and RTKs, ZSP enhances the PI3K/AKT signal transduction in the liver, further increasing glycogen synthesis and glycolysis, and decreasing gluconeogenesis. ↑: upregulated, ↓: downregulated
